complex N-linked glycan biosynthesis (plants)

15 reactions in ModelSEED biochemistry, ordered through shared intermediates.

1. alpha-1,3-mannosyl-glycoprotein 2-beta-N-acetylglucosaminyltransferase (rxn17492): UDP-N-acetylglucosamine + 3-(alpha-D-Mannosyl)-beta-D-mannosyl-R <=> UDP + H+ + 3-(2-[N-Acetyl-beta-D-glucosaminyl]-alpha-D-mannosyl)-beta-D- mannosyl-R. EC 2.4.1.101
2. UDP-GlcNAc:mannoside alpha1-6 acetylglucosaminyltransferase (rxn17523): UDP-N-acetylglucosamine + 6-a-D-mannosyl-b-D-mannosyl-R <=> UDP + H+ + NAc-Glc-Man-Man-R. EC 2.4.1.143
3. beta1,2-xylosyltransferase (rxn17627): UDP-xylose + GnGn-GP <=> UDP + 2 H+ + GnGnX-GP. EC 2.4.2.38
4. unnamed reaction (rxn42353): GDP-beta-L-fucose + GnGnX-GP <=> GDP + H+ + N4-N-ACETYL-BETA-D-GLUCOSAMINYL-XF. EC 2.4.1.214
5. unnamed reaction (rxn44595): 2 UDP-D-galactopyranose + N4-N-ACETYL-BETA-D-GLUCOSAMINYL-XF <=> 2 UDP + 2 H+ + Man3-GlcNAc4-Xyl-Fuc-Gal2-Proteins
6. unnamed reaction (rxn44846): 2 GDP-beta-L-fucose + Man3-GlcNAc4-Xyl-Fuc-Gal2-Proteins <=> 2 GDP + 2 H+ + Man3-GlcNAc4-Xyl-Fuc3-Gal2-Proteins
7. unnamed reaction (rxn41278): UDP-xylose + 2-2-N-linked-Glycan <=> UDP + H+ + GnGnX-GP. EC 2.4.2.38
8. unnamed reaction (rxn43035): UDP-N-acetylglucosamine + Mannosyl5-N-Glycans <=> UDP + H+ + Mannosyl5-N-acetyl-glucosamine2-R. EC 2.4.1.101
9. 1,3(1,6)-alpha-D-mannosidase (rxn17902): 2 H2O + Mannosyl5-N-acetyl-glucosamine2-R <=> 2 alpha-D-Mannose + Mannosyl3-N-acetyl-glucosamine2-R. EC 3.2.1.114
10. unnamed reaction (rxn41434): UDP-xylose + Mannosyl5-N-acetyl-glucosamine2-R <=> UDP + H+ + Man5-GlcNAc3-Xyl-Proteins
11. unnamed reaction (rxn43284): 2 H2O + Man5-GlcNAc3-Xyl-Proteins <=> 2 alpha-D-Mannose + Man3-GlcNAc3-Xyl-Proteins. EC 3.2.1.114
12. unnamed reaction (rxn46772): UDP-N-acetylglucosamine + Man3-GlcNAc3-Xyl-Proteins <=> UDP + H+ + GnGnX-GP
13. unnamed reaction (rxn43478): 2 H2O + Mannosyl5-N-acetyl-glucosamine2-R <=> 2 alpha-D-Mannose + 2-N-linked-Glycan
14. unnamed reaction (rxn44597): UDP-N-acetylglucosamine + 2-N-linked-Glycan <=> UDP + H+. EC 2.4.1.143
15. unnamed reaction (rxn45001): UDP-xylose + 2-N-linked-Glycan <=> UDP + H+ + Man3-GlcNAc3-Xyl-Proteins

Classes: Protein Glycosylation; Protein Modification; Glycan Biosynthesis; Macromolecule Modification; Glycan Pathways; Carbohydrate Biosynthesis